MNXR154210: Acetolactate synthase

Reaction: (2S)-2-acetolactate + thiamine diphosphate = Hydroxy ethyl Thiamin diphosphate + pyruvate
Not balanced or not checked.

The same reaction in each source database:
- BiGG ACLS_b (Acetolactate synthase): Pyruvate + Hydroxy ethyl Thiamin diphosphate = (S)-2-Acetolactate + Thiamine diphosphate
